Ngf: innate immunity interactions
Curated in InnateDB. Organism: Mus musculus.

Rela interacts with Ngf (physical association; Ngf dna). chromatin immunoprecipitation assay, fibroblast of lung, PMID 25296021